THY1-AS1 (Homo sapiens): relations recorded in Comparative Toxicogenomics Database
Gene-to-gene relations here were derived automatically, often by joining two papers through a shared chemical. They need not mean that one gene acts on the other.

THY1-AS1 controls expression of AAK1 [PMID 33656867]; ARHGAP30 [PMID 33656867]; KCNA7 [PMID 33656867]; MEX3B [PMID 33656867]; THY1 [PMID 33656867]; ZNF37A [PMID 33656867].
THY1-AS1 is affected by hydroxyl [PMID 33656867]; ozone [PMID 33656867]; reactive oxygen species [PMID 33656867].